Pathway figure: Carbohydrate metabolism pathways that rely on thiamine
Paper: Treating Sepsis with Vitamin C, Thiamine, and Hydrocortisone: Exploring the Quest for the Magic Elixir. J Obi, et al. J Crit Care. ;57:231-239. PMC8254386, F2

Caption: Thiamine in the form of thiamine diphosphate (TPP) is an important cofactor for three key enzymes of the carbohydrate metabolic pathways. The first is transketolase of the pentose phosphate pathway, which converts glucose metabolites to pentose nucleic acids for nucleotide synthesis and generates NADPH for reductive biosynthesis including that of fatty acids, cholesterol, and steroid hormones. The second is pyruvate dehydrogenase in the glycolysis pathway that converts pyruvate to acetyl coenzyme A (acetyl CoA) with subsequent entry into the Krebs cycle. During thiamine deficiency, conversion of pyruvate to acetyl CoA is blocked and pyruvate is converted to lactate. This may result in lactic acidosis that can be reversed with repletion of thiamine. The third enzyme is α-ketoglutarate dehydrogenase, which catalyzes the conversion of α-ketoglutarate to succinyl coenzyme A in the Krebs cycle and produces NADH utilized for ATP synthesis. Thiamine deficiency compromises NADPH, NADH and ATP production as well as reductive biosynthetic reactions, which together ultimately leads to organ dysfunction.NADP+, oxidized nicotinamide adenine dinucleotide-phosphate; NADPH, reduced nicotinamide adenine dinucleotide-phosphate; NAD+, oxidized nicotinamide adenine dinucleotide; NADH, reduced nicotinamide adenine dinucleotide
